Protein–protein interaction networks of deiminated protein candidates identified in alligator plasma only (not identified in extracellular vesicles (EVs)
Deimination Protein Profiles in Alligator mississippiensis Reveal Plasma and Extracellular Vesicle-Specific Signatures Relating to Immunity, Metabolic Function, and Gene Regulation. Michael F. Criscitiello, et al. Front Immunol. 2020;11:651. PMC7198796, F6

Protein–protein interaction networks of deiminated protein candidates identified in alligator plasma only (not identified in extracellular vesicles (EVs). Reconstruction of protein–protein interactions based on known and predicted interactions using the Search Tool for the Retrieval of Interacting Genes/Proteins (STRING) analysis. (A) Colored nodes represent query proteins and first shell of interactors. (B) Protein families (PFAM) protein domains relating to the identified proteins and reported in STRING are highlighted as follows: sushi repeat, serpin, low-density lipoprotein (LDL)-receptor domain class A, von Willebrand factor (vWF) type A domain, membrane attack complex (MAC)/perforin domain, thrombospondin type 1 domain, leucine-rich repeat N-terminal domain, and trypsin (see color code included in the figure). (C) Simple Modular Architecture Research Tool (SMART) protein domains relating to the identified proteins and reported in STRING are highlighted as follows: domain abundant in complement control proteins, serine proteinase inhibitors, anaphylatoxin homologous domain, LDL-receptor domain class A, MAC/perforin, thrombospondin type 1 repeats, vWF type A domain, leucine-rich repeat C-terminal domain, trypsin-like serine protease, leucine-rich repeats (see color code included in the figure). (D) UniProt keywords relating to the identified proteins and reported in STRING are highlighted as follows: sushi, signal, disulfide bond, protease, leucine-rich repeat (see color code included in the figure). (E) Kyoto Encyclopedia of Genes and Genomes (KEGG) pathways relating to the identified proteins and reported in STRING are highlighted as follows: red = adipocytokine signaling pathway.
